A mathematical model

Component Membrane
  values: Vm = -0.074334 volt
  d(Vm)/dtime = -(i_K1 + i_to + i_Kr + i_Ks + i_CaL + i_NaK + i_Na + i_NaCa + i_PCa + i_f + i_b_Na + i_b_Ca - i_stim)
Component stim_mode
  values: stim_flag = 0, i_stim_Start = 0 second, i_stim_End = 800 second, i_stim_Amplitude = 5.5e-10 ampere, i_stim_frequency = 60 per second, i_stim_PulseDuration = 0.005 second
  i_stim_Period = 60 / i_stim_frequency
  i_stim = {stim_flag * i_stim_Amplitude / Cm if time >= i_stim_Start and time <= i_stim_End and time - i_stim_Start - floor((time - i_stim_Start) / i_stim_Period) * i_stim_Period <= i_stim_PulseDuration; otherwise 0}
Component current_blockers
  values: TTX_3uM = 0, TTX_10uM = 0, TTX_30uM = 0, E4031_30nM = 0, E4031_100nM = 0, nifed_3nM = 0, nifed_10nM = 0, nifed_30nM = 0, nifed_100nM = 0, Chromanol_iKs30 = 0, Chromanol_iKs50 = 0, Chromanol_iKs70 = 0, Chromanol_iKs90 = 0
Component electric_potentials
  values: PkNa = 0.03
  E_Na = R * T / F * ln(Nao / Nai)
  E_K = R * T / F * ln(Ko / Ki)
  E_Ks = R * T / F * ln((Ko + PkNa * Nao) / (Ki + PkNa * Nai))
  E_Ca = 0.5 * R * T / F * ln(Cao / Cai)
Component i_Na
  values: g_Na = 3671.23 S per F
  TTX_coeff = {0.18 if TTX_3uM = 1; 0.06 if TTX_10uM = 1; 0.02 if TTX_30uM = 1; otherwise 1}
  i_Na = TTX_coeff * g_Na * m^3 * h * j * (Vm - E_Na)
Component i_Na_m_gate
  values: m = 0.102953
  m_inf = 1 / (1 + exp(((-Vm) * 1000 - 34.1) / 5.9))^(1 / 3)
  alpha_m = 1 / (1 + exp(((-Vm) * 1000 - 60) / 5))
  beta_m = 0.1 / (1 + exp((Vm * 1000 + 35) / 5)) + 0.1 / (1 + exp((Vm * 1000 - 50) / 200))
  tau_m = 1 * alpha_m * beta_m / 1000
  d(m)/dtime = (m_inf - m) / tau_m
Component i_Na_h_gate
  values: h = 0.786927
  h_inf = 1 / sqrt(1 + exp((Vm * 1000 + 72.1) / 5.7))
  alpha_h = {0.057 * exp((-(Vm * 1000 + 80)) / 6.8) if Vm < -0.04; otherwise 0}
  beta_h = {2.7 * exp(0.079 * Vm * 1000) + 3.1 * 10^5 * exp(0.3485 * Vm * 1000) if Vm < -0.04; otherwise 0.77 / (0.13 * (1 + exp((Vm * 1000 + 10.66) / (-11.1))))}
  tau_h = {1.5 / ((alpha_h + beta_h) * 1000) if Vm < -0.04; otherwise 2.542 / 1000}
  d(h)/dtime = (h_inf - h) / tau_h
Component i_Na_j_gate
  values: j = 0.253943
  j_inf = 1 / sqrt(1 + exp((Vm * 1000 + 72.1) / 5.7))
  alpha_j = {((-25428) * exp(0.2444 * Vm * 1000) - 6.948 * 10^(-6) * exp((-0.04391) * Vm * 1000)) * (Vm * 1000 + 37.78) / (1 + exp(0.311 * (Vm * 1000 + 79.23))) if Vm < -0.04; otherwise 0}
  beta_j = {0.02424 * exp((-0.01052) * Vm * 1000) / (1 + exp((-0.1378) * (Vm * 1000 + 40.14))) if Vm < -0.04; otherwise 0.6 * exp(0.057 * Vm * 1000) / (1 + exp((-0.1) * (Vm * 1000 + 32)))}
  tau_j = 7 / ((alpha_j + beta_j) * 1000)
  d(j)/dtime = (j_inf - j) / tau_j
Component i_CaL
  values: g_CaL = 8.6357e-05 metre cube per F per s
  nifed_coeff = {0.93 if nifed_3nM = 1; 0.79 if nifed_10nM = 1; 0.56 if nifed_30nM = 1; 0.28 if nifed_100nM = 1; otherwise 1}
  i_CaL = g_CaL * 4 * Vm * F^2 / (R * T) * (Cai * exp(2 * Vm * F / (R * T)) - 0.341 * Cao) / (exp(2 * Vm * F / (R * T)) - 1) * d * f1 * f2 * fCa
Component i_CaL_d_gate
  values: d = 8.96088e-05
  d_infinity = 1 / (1 + exp((-(Vm * 1000 + 9.1)) / 7))
  alpha_d = 0.25 + 1.4 / (1 + exp(((-Vm) * 1000 - 35) / 13))
  beta_d = 1.4 / (1 + exp((Vm * 1000 + 5) / 5))
  gamma_d = 1 / (1 + exp(((-Vm) * 1000 + 50) / 20))
  tau_d = (alpha_d * beta_d + gamma_d) * 1 / 1000
  d(d)/dtime = (d_infinity - d) / tau_d
Component i_CaL_f1_gate
  values: f1 = 0.970412
  f1_inf = 1 / (1 + exp((Vm * 1000 + 26) / 3))
  tau_f1 = (20 + 1102.5 * exp(-((Vm * 1000 + 27)^2 / 15)^2) + 200 / (1 + exp((13 - Vm * 1000) / 10)) + 180 / (1 + exp((30 + Vm * 1000) / 10))) * constf1 / 1000
  constf1 = {1 + 1433 * (Cai - 50 * 1e-06) if f1_inf - f1 > 0; otherwise 1}
  d(f1)/dtime = (f1_inf - f1) / tau_f1
Component i_CaL_f2_gate
  values: f2 = 0.999966
  f2_inf = 0.33 + 0.67 / (1 + exp((Vm * 1000 + 35) / 4))
  constf2 = 1
  tau_f2 = (600 * exp((-(Vm * 1000 + 25)^2) / 170) + 31 / (1 + exp((25 - Vm * 1000) / 10)) + 16 / (1 + exp((30 + Vm * 1000) / 10))) * constf2 / 1000
  d(f2)/dtime = (f2_inf - f2) / tau_f2
Component i_CaL_fCa_gate
  values: fCa = 0.998925, tau_fCa = 0.002 second
  alpha_fCa = 1 / (1 + (Cai / 0.0006)^8)
  beta_fCa = 0.1 / (1 + exp((Cai - 0.0009) / 0.0001))
  gamma_fCa = 0.3 / (1 + exp((Cai - 0.00075) / 0.0008))
  fCa_inf = (alpha_fCa + beta_fCa + gamma_fCa) / 1.3156
  constfCa = {0 if Vm > -0.06 and fCa_inf > fCa; otherwise 1}
  d(fCa)/dtime = constfCa * (fCa_inf - fCa) / tau_fCa
Component i_Kr
  values: g_Kr = 29.8667 S per F
  E4031_coeff = {0.77 if E4031_30nM = 1; 0.5 if E4031_100nM = 1; otherwise 1}
  i_Kr = E4031_coeff * g_Kr * (Vm - E_K) * Xr1 * Xr2 * sqrt(Ko / 5.4)
Component i_Kr_Xr1_gate
  values: Xr1 = 0.00778547, L0 = 0.025, Q = 2.3
  V_half = 1000 * ((-R) * T / (F * Q) * ln((1 + Cao / 2.6)^4 / (L0 * (1 + Cao / 0.58)^4)) - 0.019)
  Xr1_inf = 1 / (1 + exp((V_half - Vm * 1000) / 4.9))
  alpha_Xr1 = 450 / (1 + exp((-45 - Vm * 1000) / 10))
  beta_Xr1 = 6 / (1 + exp((30 + Vm * 1000) / 11.5))
  tau_Xr1 = 1 * alpha_Xr1 * beta_Xr1 / 1000
  d(Xr1)/dtime = (Xr1_inf - Xr1) / tau_Xr1
Component i_Kr_Xr2_gate
  values: Xr2 = 0.432163
  Xr2_infinity = 1 / (1 + exp((Vm * 1000 + 88) / 50))
  alpha_Xr2 = 3 / (1 + exp((-60 - Vm * 1000) / 20))
  beta_Xr2 = 1.12 / (1 + exp((-60 + Vm * 1000) / 20))
  tau_Xr2 = 1 * alpha_Xr2 * beta_Xr2 / 1000
  d(Xr2)/dtime = (Xr2_infinity - Xr2) / tau_Xr2
Component i_Ks
  values: g_Ks = 2.041 S per F
  Chromanol_coeff = {0.7 if Chromanol_iKs30 = 1; 0.5 if Chromanol_iKs50 = 1; 0.3 if Chromanol_iKs70 = 1; 0.1 if Chromanol_iKs90 = 1; otherwise 1}
  i_Ks = Chromanol_coeff * g_Ks * (Vm - E_Ks) * Xs^2 * (1 + 0.6 / (1 + (3.8 * 1e-05 / Cai)^1.4))
Component i_Ks_Xs_gate
  values: Xs = 0.0322945
  Xs_infinity = 1 / (1 + exp(((-Vm) * 1000 - 20) / 16))
  alpha_Xs = 1100 / sqrt(1 + exp((-10 - Vm * 1000) / 6))
  beta_Xs = 1 / (1 + exp((-60 + Vm * 1000) / 20))
  tau_Xs = 1 * alpha_Xs * beta_Xs / 1000
  d(Xs)/dtime = (Xs_infinity - Xs) / tau_Xs
Component i_K1
  values: g_K1 = 28.1492 S per F
  alpha_K1 = 3.91 / (1 + exp(0.5942 * (Vm * 1000 - E_K * 1000 - 200)))
  beta_K1 = ((-1.509) * exp(0.0002 * (Vm * 1000 - E_K * 1000 + 100)) + exp(0.5886 * (Vm * 1000 - E_K * 1000 - 10))) / (1 + exp(0.4547 * (Vm * 1000 - E_K * 1000)))
  XK1_inf = alpha_K1 / (alpha_K1 + beta_K1)
  i_K1 = g_K1 * XK1_inf * (Vm - E_K) * sqrt(Ko / 5.4)
Component i_f
  values: g_f = 30.1031 S per F, E_f = -0.017 volt
  i_f = g_f * Xf * (Vm - E_f)
Component i_f_Xf_gate
  values: Xf = 0.100615
  Xf_infinity = 1 / (1 + exp((Vm * 1000 + 77.85) / 5))
  tau_Xf = 1900 / (1 + exp((Vm * 1000 + 15) / 10)) / 1000
  d(Xf)/dtime = (Xf_infinity - Xf) / tau_Xf
Component i_b_Na
  values: g_b_Na = 0.9 S per F
  i_b_Na = g_b_Na * (Vm - E_Na)
Component i_b_Ca
  values: g_b_Ca = 0.69264 S per F
  i_b_Ca = g_b_Ca * (Vm - E_Ca)
Component i_NaK
  values: Km_K = 1 millimolar, Km_Na = 40 millimolar, PNaK = 1.84142 A per F
  i_NaK = PNaK * Ko / (Ko + Km_K) * Nai / (Nai + Km_Na) / (1 + 0.1245 * exp((-0.1) * Vm * F / (R * T)) + 0.0353 * exp((-Vm) * F / (R * T)))
Component i_NaCa
  values: kNaCa = 4900 A per F, alpha = 2.85714, gamma = 0.35, Ksat = 0.1, KmCa = 1.38 millimolar, KmNai = 87.5 millimolar
  i_NaCa = kNaCa * (exp(gamma * Vm * F / (R * T)) * Nai^3 * Cao - exp((gamma - 1) * Vm * F / (R * T)) * Nao^3 * Cai * alpha) / ((KmNai^3 + Nao^3) * (KmCa + Cao) * (1 + Ksat * exp((gamma - 1) * Vm * F / (R * T))))
Component i_PCa
  values: g_PCa = 0.4125 A per F, KPCa = 0.0005 millimolar
  i_PCa = g_PCa * Cai / (Cai + KPCa)
Component i_to
  values: g_to = 29.9038 S per F
  i_to = g_to * (Vm - E_K) * q * r
Component i_to_q_gate
  values: q = 0.839296
  q_inf = 1 / (1 + exp((Vm * 1000 + 53) / 13))
  tau_q = (6.06 + 39.102 / (0.57 * exp((-0.08) * (Vm * 1000 + 44)) + 0.065 * exp(0.1 * (Vm * 1000 + 45.93)))) / 1000
  d(q)/dtime = (q_inf - q) / tau_q
Component i_to_r_gate
  values: r = 0.0057329
  r_inf = 1 / (1 + exp((-(Vm * 1000 - 22.3)) / 18.75))
  tau_r = (2.75352 + 14.4052 / (1.037 * exp(0.09 * (Vm * 1000 + 30.61)) + 0.369 * exp((-0.12) * (Vm * 1000 + 23.84)))) / 1000
  d(r)/dtime = (r_inf - r) / tau_r
Component model_parameters
  values: Cao = 1.8 millimolar, Nao = 151 millimolar, Ki = 150 millimolar, Ko = 5.4 millimolar, Cm = 9.87109e-11 farad, Vc = 8800 micrometre cube, V_SR = 583.73 micrometre cube, R = 8.31447 joule per mole kelvin, T = 310 kelvin, F = 96485.3 coulomb per mole
Component sodium_dynamics
  values: Nai = 10.9248 millimolar
  d(Nai)/dtime = (-Cm) * (i_Na + i_b_Na + 3 * i_NaK + 3 * i_NaCa) / (F * Vc * 1e-18)
Component calcium_dynamics
  values: Cai = 1.80774e-05 millimolar, Ca_SR = 0.273423 millimolar, a_rel = 16.464 millimolar per second, b_rel = 0.25 millimolar, c_rel = 8.232 millimolar per second, g = 1, tau_g = 0.002 second, Kup = 0.00025 millimolar, Buf_C = 0.25 millimolar, Buf_SR = 10 millimolar, Kbuf_C = 0.001 millimolar, Kbuf_SR = 0.3 millimolar, VmaxUp = 0.56064 millimolar per second, V_leak = 0.00044444 per second
  i_rel = (c_rel + a_rel * Ca_SR^2 / (b_rel^2 + Ca_SR^2)) * d * g * 0.0411
  i_up = VmaxUp / (1 + Kup^2 / Cai^2)
  i_leak = (Ca_SR - Cai) * V_leak
  g_inf = {1 / (1 + (Cai / 0.00035)^6) if Cai <= 0.00035; otherwise 1 / (1 + (Cai / 0.00035)^16)}
  const2 = {0 if g_inf > g and Vm > -0.06; otherwise 1}
  d(g)/dtime = const2 * (g_inf - g) / tau_g
  Cai_bufc = 1 / (1 + Buf_C * Kbuf_C / (Cai + Kbuf_C)^2)
  Ca_SR_bufSR = 1 / (1 + Buf_SR * Kbuf_SR / (Ca_SR + Kbuf_SR)^2)
  d(Cai)/dtime = Cai_bufc * (i_leak - i_up + i_rel - (i_CaL + i_b_Ca + i_PCa - 2 * i_NaCa) * Cm / (2 * Vc * F * 1e-18))
  d(Ca_SR)/dtime = Ca_SR_bufSR * Vc / V_SR * (i_up - (i_rel + i_leak))

This is paci_hyttinen_aaltosetala_severi_ventricularVersion (CellML model, repository pypi-data/pypi-mirror-349).

Publication: PMID 23722932

electrophysiology cardiac